PACSIN3: innate immunity interactions
Curated in InnateDB. Organism: Homo sapiens.

FASLG interacts with PACSIN3 (physical association). coimmunoprecipitation, epithelial cell, embryonic kidney cell line, PMID 24291222; pull down, PMID 16318909; anti bait coimmunoprecipitation, PMID 16318909; anti tag coimmunoprecipitation, PMID 16318909